Network: EP/NE-ADRB-PI3K signaling pathway
KEGG network element N01347, Homo sapiens
Type: Reference

[Definition]
(EP,NE) -> ADRB2 -> GNAI -> PI3K -> PIP3 -> AKT

[Steps]
1) (EP,NE) (L-Adrenaline, L-Noradrenaline) activates ADRB2.
2) ADRB2 activates GNAI (GNAI1, GNAI2, GNAI3).
3) GNAI activates PI3K (PIK3CA, PIK3CB, PIK3CD).
4) PI3K leads to PIP3 (Phosphatidylinositol-3, 4, 5-trisphosphate).
5) PIP3 activates AKT (AKT1, AKT2, AKT3).

[Metabolites]
* L-Adrenaline (C00788)
* L-Noradrenaline (C00547)
* Phosphatidylinositol-3,4,5-trisphosphate (C05981)

[Genes]
* ADRB2; adrenoceptor beta 2 (GeneID 154)
* GNAI1; G protein subunit alpha i1 (GeneID 2770)
* GNAI2; G protein subunit alpha i2 (GeneID 2771)
* GNAI3; G protein subunit alpha i3 (GeneID 2773)
* PIK3CA; phosphatidylinositol-4,5-bisphosphate 3-kinase catalytic subunit alpha (GeneID 5290)
* PIK3CB; phosphatidylinositol-4,5-bisphosphate 3-kinase catalytic subunit beta (GeneID 5291)
* PIK3CD; phosphatidylinositol-4,5-bisphosphate 3-kinase catalytic subunit delta (GeneID 5293)
* AKT1; AKT serine/threonine kinase 1 (GeneID 207)
* AKT2; AKT serine/threonine kinase 2 (GeneID 208)
* AKT3; AKT serine/threonine kinase 3 (GeneID 10000)

[Network maps]
* PI3K signaling (cancer) (nt06214)

[Pathways]
* Adrenergic signaling in cardiomyocytes (hsa04261)

[References]
* Lohse MJ et al. What is the role of beta-adrenergic signaling in heart failure? Circ Res 93:896-906 (2003) doi:10.1161/01.RES.0000102042.83024.CA
* Spadari RC et al. Role of Beta-adrenergic Receptors and Sirtuin Signaling in the Heart During Aging, Heart Failure, and Adaptation to Stress. Cell Mol Neurobiol 38:109-120 (2018) doi:10.1007/s10571-017-0557-2
